Pathway: adenosylcobalamin biosynthesis
Organism: Paraburkholderia phymatum (strain DSM 17167 / CIP 108236 / LMG 21445 / STM815) (Burkholderia phymatum)

Class: Cofactor biosynthesis

Member: Cobyric acid synthase, gene cobQ (Bphy_2203), UniProt B2JER3
  Function: Catalyzes amidations at positions B, D, E, and G on adenosylcobyrinic A,C-diamide. NH(2) groups are provided by glutamine, and one molecule of ATP is hydrogenolyzed for each amidation.
  Evidence for the pathway: by sequence model

Sub-pathway: cob(II)yrinate a,c-diamide from sirohydrochlorin (anaerobic route)
Step 6 of 10: Cobalt-precorrin-5B C(1)-methyltransferase, gene cbiD (Bphy_3141), UniProt B2JRI2, EC 2.1.1.195
  Co-precorrin-5B + S-adenosyl-L-methionine = Co-precorrin-6A + S-adenosyl-L-homocysteine [RHEA:26285]
  Function: Catalyzes the methylation of C-1 in cobalt-precorrin-5B to form cobalt-precorrin-6A.
  Evidence for the pathway: by sequence model
